Schematic representation of the biosynthetic pathway of tetrahydrofolate
Characterization of the Saccharomyces cerevisiae Fol1 Protein: Starvation for C1 Carrier Induces Pseudohyphal Growth. Ulrich Güldener, et al. Mol Biol Cell. 2004 Aug;15(8):3811-3828. PMC491839, F1

Schematic representation of the biosynthetic pathway of tetrahydrofolate. The successive reactions shown here are catalyzed by the following enzymes: GTPCH, GTP-cyclohydrolase; DHNA, dihydroneopterin aldolase; HPPK, 7,8-dihydro-6-hydroxymethylpterin-pyrophosphokinase; DHPS, 7,8-dihydropteroate synthase; DHFS, dihydrofolate synthase (folylpolyglutamate synthase); DHFR, dihydrofolate reductase. In S. cerevisiae the GTPCH activity is encoded by FOL2 (). The phosphatase(s) (Pase) that presumably removes the phosphate residues of 7,8-dihydroneopterin triphosphate might be encoded by PHO8 (). FOL1 described in this work encodes the next three enzymatic activities. The DHFS activity is brought about by the FOL3 gene (), whereas the DHFR activity is encoded by DFR1 (). Tetrahydrofolate supplies the one-carbon pool with C1 carrier units, which act as enzyme cofactors in one-carbon transfer reactions involved in various biosynthetic activities ().
